Candidate Homo sapiens genes, from OCR of the figure and alias matching: TNF, BID, BAX
Candidate Mus musculus genes, from OCR of the figure and alias matching: Tnf, Bid, Bax

Caption: The role of ASK1 in endothelial cell. a: ASK1 regulates eNOS and NADPH oxidase activity, leading to EC dysfunction. b: ASK1 in cytoplasm induces apoptosis through JNK-Bid/Bax-cytochrome c pathway, while ASK1 in mitochondria induces apoptosis independent of JNK activation in response to TNF and oxidative stress. eNOS: endothelial NO synthase; NADPH: nicotinamide-adenine dinucleotide phosphate.
Paper: ASK family in cardiovascular biology and medicine. Tingting Liu, et al. Adv Biol Regul. ;66:54-62. PMC5705453, F2
Pathway figure: The role of ASK1 in endothelial cell
